MNXR180083: Biotin synthase

Reaction: (4R,5S)-dethiobiotin (MNXM1020) + 2 S-adenosyl-L-methionine (MNXM1363767) + Sulfur donor (MNXM4111) = 2 5'-deoxyadenosine (MNXM1103313) + biotin (MNXM304) + 2 L-methionine (MNXM738804)
Not balanced or not checked.
Compounds:
- (4R,5S)-dethiobiotin (MNXM1020; chebi:149473), C10H17N2O3, charge -1, SMILES C[C@@H]1NC(=O)N[C@@H]1CCCCCC(=O)[O-]
- S-adenosyl-L-methionine (MNXM1363767; chebi:59789), C15H23N6O5S, charge 1, SMILES C[S+](CC[C@H]([NH3+])C(=O)[O-])C[C@H]1O[C@@H](N2C=NC3=C2N=CN=C3N)[C@H](O)[C@@H]1O
- Sulfur donor (MNXM4111; chebi:80867)
- 5'-deoxyadenosine (MNXM1103313; chebi:17319), C10H13N5O3, charge 0, SMILES C[C@H]1O[C@@H](N2C=NC3=C2N=CN=C3N)[C@H](O)[C@@H]1O
- biotin (MNXM304; chebi:57586), C10H15N2O3S, charge -1, SMILES O=C([O-])CCCC[C@@H]1SC[C@@H]2NC(=O)N[C@@H]21
- L-methionine (MNXM738804; chebi:57844), C5H11NO2S, charge 0, SMILES CSCC[C@H]([NH3+])C(=O)[O-]
EC numbers: 2.8.1.6 (biotin synthase)

The same reaction in each source database:
- ModelSEED rxn32031 (Biotin synthase; rxn77_m): 2 S-Adenosyl-L-methionine + Dethiobiotin + S-donor = 2 L-Methionine + 2 H+ + BIOT + 2 5'-Deoxyadenosine
